MNXR160009: O-antigen group O:51 polymerase yielding a short O antigen length (15 repeat units)

Reaction: Periplasmic O antigen group O:51 polysaccharide with a short chain length (15 repeat units) + 4 undecaprenyl diphosphate = 5 Periplasmic O antigen group O:51 repeat unit on undecaprenyl diphosphate carrier
Not balanced or not checked.

The same reaction in each source database:
- BiGG OA51PST (O-antigen group O:51 polymerase yielding a short O antigen length (15 repeat units)): 4 Undecaprenyl diphosphate + Periplasmic O antigen group O:51 polysaccharide with a short chain length (15 repeat units) = 5 Periplasmic O antigen group O:51 repeat unit on undecaprenyl diphosphate carrier
